A biochemical reaction

[Equation]
H2O + G00011 <=> D-Mannose + G10694

[Compounds]
H2O (C00001, H2O)
D-Mannose (C00159, C6H12O6)

[Pathways]
N-Glycan biosynthesis (map00510)
Various types of N-glycan biosynthesis (map00513)
Metabolic pathways (map01100)

[Modules]
N-glycan precursor trimming (M00073)
N-glycan biosynthesis, high-mannose type (M00074)

The reaction described above: alpha 1,2-mannosyloligosaccharide alpha-D-mannohydrolase
KEGG reaction R06722

[Enzymes]
endoplasmic reticulum Man9GlcNAc2 1,2-alpha-mannosidase (EC 3.2.1.209)

[Orthologs]
endoplasmic reticulum Man9GlcNAc2 1,2-alpha-mannosidase (MAN1B, MNS3, K23741): human MAN1B1; budding yeast MNS1; Arabidopsis MNS3

[Cross-references]
RHEA: 56007
